Organism: Magnetococcus marinus (strain ATCC BAA-1437 / JCM 17883 / MC-1)

Sub-pathway: L-tryptophan from chorismate
Step 3 of 5: N-(5'-phosphoribosyl)anthranilate isomerase, gene trpF (Mmc1_2331), UniProt A0LA38, EC 5.3.1.24
  N-(5-phospho-beta-D-ribosyl)anthranilate = 1-(2-carboxyphenylamino)-1-deoxy-D-ribulose 5-phosphate [RHEA:21540]
  Evidence for the pathway: by sequence model
Step 4 of 5: Indole-3-glycerol phosphate synthase, gene trpC (Mmc1_2332), UniProt A0LA39, EC 4.1.1.48
  1-(2-carboxyphenylamino)-1-deoxy-D-ribulose 5-phosphate + H(+) = (1S,2R)-1-C-(indol-3-yl)glycerol 3-phosphate + CO2 + H2O [RHEA:23476]
  Evidence for the pathway: by sequence model

Pathway: L-tryptophan biosynthesis (amino-acid biosynthesis) in Magnetococcus marinus (strain ATCC BAA-1437 / JCM 17883 / MC-1).
